Organism: Homo sapiens

Steps in order:

Step 1: RHOQ GEFs activate RHOQ
Inputs: RHOQ:GDP [plasma membrane] + GTP [cytosol]
Outputs: RHOQ:GTP [plasma membrane] + GDP [cytosol]
Enzyme or catalyst: RHOQ GEFs [cytosol], guanyl-nucleotide exchange factor activity
The following guanine nucleotide exchange factors (GEFs) were shown to bind RHOQ and catalyze GDP to GTP exchange on RHOQ, resulting in formation of the active RHOQ:GTP complex:
ITSN1 (Jaiswal et al. 2013)
OBSCN (Coisy-Quivy et al. 2009)
PREX1 (Jaiswal et al. 2013)
ARHGEF9 was implicated as a RHOQ GEF by some (Papadopoulos et al. 2015) but not all (Jaiswal et al. 2013; Mayer et al. 2013) studies and is annotated as a candidate RHOQ GEF.
The following GEFs do not act on RHOQ:
AKAP13 (also known as Lbc) (Zheng et al. 1995)
ARHGEF1 (Jaiswal et al. 2011; Jaiswal et al. 2013)
ARHGEF11 (Jaiswal et al. 2011; Jaiswal et al. 2013)
ARHGEF12 (Jaiswal et al. 2011; Jaiswal et al. 2013)
ARHGEF2 (also known as GEF-H1) (Ren et al. 1998)
ARHGEF28 (Jaiswal et al. 2011; Jaiswal et al. 2013)
ARHGEF4 (also known as Asef) (Gotthardt and Ahmadian 2007; Jaiswal et al. 2013)
ARHGEF5 (Wang et al. 2009)
DNMBP (Jaiswal et al. 2013)
MCF2 (Jaiswal et al. 2013)
MCF2L (Jaiswal et al. 2013)
TIAM1 (Jaiswal et al. 2013)
TRIO (Jaiswal et al. 2013)
VAV2 (Jaiswal et al. 2013)
Where:
  RHOQ:GDP = complex of GDP, RHOQ
  RHOQ:GTP = complex of GTP, RHOQ
  RHOQ GEFs = any of ITSN1, OBSCN, PREX1, ARHGEF9
References, PMID: 19258391, 7721814, 23255595, 21454492, 17214551, 25678704, 24297911, 9857026, 19713215
Next: step 2, step 4, step 5

Step 2: RHOQ translocates to the Golgi-associated vesicle membranes
Inputs: RHOQ:GTP [plasma membrane]
Outputs: RHOQ:GTP [Golgi-associated vesicle membrane]
RHOQ can localize to membranes of Golgi-associated vesicles (Cheng et al. 2005). The trafficking mechanism is not known.
References, PMID: 15546864
Next: step 3

Step 3: RHOQ binds GOPC:CFTR
Inputs: GOPC:CFTR + RHOQ:GTP
Outputs: TC10:CAL:CFTR
Compartment: Golgi-associated vesicle membrane
GTP-bound RHO GTPase RHOQ (TC10) binds GOPC (also known as PIST, CAL or FIG) dimer (Neudauer et al. 2001, Cheng et al. 2005) in complex with CFTR (cystic fibrosis transmembrane conductance regulator) on Golgi-associated vesicles (Cheng et al. 2005).
Where:
  GOPC:CFTR = complex of CAL dimer, CFTR dimer
  CAL dimer = complex of 2 GOPC
  CFTR dimer = complex of 2 CFTR
  TC10:CAL:CFTR = complex of GOPC:CFTR, RHOQ:GTP
References, PMID: 15546864, 11162552

Step 4: RHOQ GAPs stimulate RHOQ GTPase activity
Inputs: RHOQ:GTP [plasma membrane] + H2O [cytosol]
Outputs: RHOQ:GDP [plasma membrane] + Pi [cytosol]
Enzyme or catalyst: RHOQ GAPs [cytosol], GTPase activator activity
The following GTPase activating proteins (GAPs) were shown to bind RHOQ and stimulate its GTPase activity, resulting in GTP to GDP hydrolysis and conversion of the active RHOQ:GTP complex to the inactive RHOQ:GDP complex (the study by Bagci et al. 2020 examined binding of GAPs to constitutively active RHOQ mutant, without assessing RHOQ-directed GAP activity and is cited as supporting evidence):
ARHGAP1 (Amin et al. 2016; supported by Bagci et al. 2020)
ARHGAP26 (Amin et al. 2016)
DLC1 (Amin et al. 2016)
The following GAPs were shown to bind RHOQ and stimulate its GTPase activity in some but not all studies or were only shown by Bagci et al. 2020 to bind active RHOQ without testing for RHOQ-directed GAP activity and are annotated as candidate RHOQ GAPs:
ARHGAP5 (Bagci et al. 2020)
ARHGAP17 (Amin et al. 2016: RHOQ directed GAP activity; Bagci et al. 2020: no binding to active RHOQ)
ARHGAP21 (Bagci et al. 2020)
ARHGAP32 (Bagci et al. 2020)
ARHGAP35 (Amin et al. 2016: RHOQ directed GAP activity; Bagci et al. 2020: no binding to active RHOQ)
DEPDC1B (Bagci et al. 2020)
OPHN1 (Amin et al. 2016: RHOQ directed GAP activity; Bagci et al. 2020: no binding to active RHOQ)
SRGAP2 (Bagci et al. 2020)
SYDE1 (Bagci et al. 2020)
The following GAPs do not act on RHOQ or were shown by Bagci et al. 2020 to not bind to active RHOQ, without testing for their RHOQ-directed GAP activity:
ABR (Amin et al. 2016; Bagci et al. 2020)
ARAP2 (Bagci et al. 2020)
ARAP3 (Bagci et al. 2020)
ARHGAP12 (Bagci et al. 2020)
ARHGAP29 (Bagci et al. 2020)
ARHGAP31 (Bagci et al. 2020)
ARHGAP39 (Bagci et al. 2020)
ARHGAP42 (Bagci et al. 2020)
BCR (Bagci et al. 2020)
MYO9A (Bagci et al. 2020)
MYO9B (Bagci et al. 2020)
OCRL (Bagci et al. 2020)
RACGAP1 (Amin et al. 2016; Bagci et al. 2020)
STARD13 (Amin et al. 2016)
STARD8 (Amin et al. 2016)
Where:
  RHOQ GAPs = any of ARHGAP1, ARHGAP26, DLC1, ARHGAP5, ARHGAP17, ARHGAP21, ARHGAP32, ARHGAP35, Depdc1B, OPHN1, SrGAP2, SYDE1
References, PMID: 31871319, 27481945

Step 5: RHOQ binds effectors at the plasma membrane
Inputs: RHOQ:GTP [plasma membrane] + RHOQ effectors [cytosol]
Outputs: RHOQ:GTP:RHOQ effectors [plasma membrane]
Active GTP bound RHOQ binds to the following effectors at the plasma membrane:
ARHGAP33 (also known as TCGAP) (Chiang et al. 2003)
CDC42EP3 (also known as Borg2) (Joberty et al. 1999)
CDC42EP4 (also known as Borg4) (Joberty et al. 1999, Osada et al. 2000, Bagci et al. 2020)
IQGAP1 (Jacquemet and Humphries 2013)
PAK1 (Vignal et al. 2000; Bagci et al. 2020)
TRIP10 (Chang et al. 2002)
The following effectors were shown to bind to RHOQ in some but not all studies or have only reported in the high throughput screen by Bagci et al. 2020 and are annotated as candidates:
ARHGAP1 (Bagci et al. 2020)
ARHGEF7 (Bagci et al. 2020)
ARL13B (Bagci et al. 2020)
CAV1 (Bagci et al. 2020)
CDC42 (Bagci et al. 2020)
CDC42BPA (Bagci et al. 2020)
CDC42BPB (Bagci et al. 2020)
CDC42EP1 (Bagci et al. 2020)
CDC42EP2 (also known as Borg1) (RHOQ binding: Joberty et al. 1999, no RHOQ binding: Bagci et al. 2020)
CPNE8 (Bagci et al. 2020)
DEPDC1B (Bagci et al. 2020)
DIAPH3 (Bagci et al. 2020)
FNBP1 (Bagci et al. 2020)
GFOD1 (Bagci et al. 2020)
GIT1 (Bagci et al. 2020)
GIT2 (Bagci et al. 2020)
GJA1 (Bagci et al. 2020)
IQGAP3 (Bagci et al. 2020)
JUP (Bagci et al. 2020)
LAMTOR1 (Bagci et al. 2020)
MPP7 (Bagci et al. 2020)
PAK2 (Bagci et al. 2020)
PAK4 (Bagci et al. 2020)
PLEKHG3 (Bagci et al. 2020)
RAB7A (Bagci et al. 2020)
SCRIB (Bagci et al. 2020)
SLC1A5 (Bagci et al. 2020)
SLC4A7 (Bagci et al. 2020)
SNAP23 (Bagci et al. 2020)
STEAP3 (Bagci et al. 2020)
STOM (Bagci et al. 2020)
TFRC (Bagci et al. 2020)
VAMP3 (Bagci et al. 2020)
VANGL1 (Bagci et al. 2020)
WIP WASP complex component WASL (RHOQ binding: Abe et al. 2003; no RHOQ binding: Bagci et al. 2020)
WWP2 (Bagci et al. 2020)
RHOQ does not bind the following effectors:
ARFGAP2 (Bagci et al. 2020)
ARFGAP3 (Bagci et al. 2020)
CDC42EP5 (also known as Borg3) (Joberty et al. 1999)
CDC42SE2 (Bagci et al. 2020)
FNBP1L (Bagci et al. 2020)
GOLGA8R (Bagci et al. 2020)
KCTD3 (Bagci et al. 2020)
LBR (Bagci et al. 2020)
NIPSNAP2 (Bagci et al. 2020)
SH3PXD2A (Bagci et al. 2020)
SHKBP1 (Bagci et al. 2020)
TMPO (Bagci et al. 2020)
WDR81 (Bagci et al. 2020)
WDR91 (Bagci et al. 2020)
WIP WASP complex components WIPF1, WIPF2 and WIPF3 (Bagci et al. 2020)
YKT6 (Bagci et al. 2020)
Where:
  RHOQ effectors = any of ARHGAP33, CDC42EP3, CDC42EP4, 2xIQGAP1, PAK1 dimer, TRIP10 dimer, ARHGAP1, ARHGEF7, ARL13B, CAV1, CDC42, CDC42BPA, CDC42BPB, CDC42EP1, CDC42EP2, CPNE8, Depdc1B, DIAPH3 dimer, FNBP1 dimer, GFOD1, GIT1, GIT2, GJA1, 2xIQGAP3, JUP, LAMTOR1, MPP7, PAK2 dimer, PAK4, PLEKHG3, RAB7A(1-207), SCRIB, SLC1A5, SLC4A7, SNAP23, STEAP3, STOM, TFRC(1-760), VAMP3, VANGL1, WASL, WWP2
  2xIQGAP1 = complex of 2 IQGAP1
  PAK1 dimer = complex of 2 PAK1
  TRIP10 dimer = complex of 2 TRIP10
  DIAPH3 dimer = complex of 2 DIAPH3
  FNBP1 dimer = complex of 2 FNBP1
  2xIQGAP3 = complex of 2 IQGAP3
  PAK2 dimer = complex of 2 PAK2
  RHOQ:GTP:RHOQ effectors = complex of RHOQ:GTP, RHOQ effectors
References, PMID: 31871319, 12242347, 24355937, 12773384, 10967094, 11185749, 12456725, 10490598

Participating genes (59): ARHGAP1, ARHGAP17, ARHGAP21, ARHGAP26, ARHGAP32, ARHGAP33, ARHGAP35, ARHGAP5, ARHGEF7, ARHGEF9, ARL13B, CAV1, CDC42, CDC42BPA, CDC42BPB, CDC42EP1, CDC42EP2, CDC42EP3, CDC42EP4, CFTR, CPNE8, DEPDC1B, DIAPH3, DLC1, FNBP1, GFOD1, GIT1, GIT2, GJA1, GOPC, IQGAP1, IQGAP3, ITSN1, JUP, LAMTOR1, MPP7, OBSCN, OPHN1, PAK1, PAK2, PAK4, PLEKHG3, PREX1, RAB7A, RHOQ, SCRIB, SLC1A5, SLC4A7, SNAP23, SRGAP2, STEAP3, STOM, SYDE1, TFRC, TRIP10, VAMP3, VANGL1, WASL, WWP2

Pathway: RHOQ GTPase cycle
Reactome R-HSA-9013406

Parent pathway: RHO GTPase cycle

This pathway catalogues RHOQ (also known as TC10) guanine nucleotide exchange factors (GEFs), GTPase activator proteins (GAPs), and RHOQ effectors. No GDP dissociation inhibitors (GDIs) have been shown to interact with RHOQ. Two GDIs, ARHGDIA (also known as Rho-GDI alpha) (Michaelson et al. 2001; Murphy et al. 2001) and ARHGDIB (also known as D4-GDI) (Zhang et al. 2009), were specifically shown not to interact with RHOQ. RHOQ, together with RHOJ (TCL), belongs to the CDC42 subfamily of RHO GTPases, with the three family members sharing 65-85% of homology (Murphy et al. 1999, Vignal et al. 2000, Donnelly et al. 2014; Shi et al. 2016). RHOQ is highly activated on exocytosing vesicles and recycling endosomes. RHOQ GTPase activity is necessary for fusion of vesicles with the plasma membrane (Kawase et al. 2006, Donnelly et al. 2014). RHOQ is required for insulin-stimulated glucose uptake (Kanzaki and Pessin 2003; Saltiel and Pessin 2003) and is involved in insulin signaling in adipocytes (Satoh 2014). While some studies reported RHOQ involvement in neurite outgrowth (Abe et al. 2003, Gonzalez‐Billault et al. 2012) and regulation of membrane addition during axon formation (Dupraz et al. 2009, Gonzalez‐Billault et al. 2012), other studies failed to identify RHOQ as a regulator of neurite outgrowth (Murphy et al. 1999, Murphy et al. 2001).
References, PMID: 16950130, 19846717, 19269969, 12867054, 10445846, 11149925, 24613967, 25482645, 22605667, 14617354, 10967094, 11306516, 12456725, 27556037